Putative model of Ahnak-dependent activation of TGFB signaling
Ahnak functions as a tumor suppressor via modulation of TGFβ/Smad signaling pathway. I H Lee, et al. Oncogene. 2014 Sep 18;33(38):4675-4684. PMC4180639, Figure 7

Putative model of Ahnak-dependent activation of TGFβ signaling. Ahnak protein interacts with R-Smad proteins for activation of R-Smad-dependent transcriptional regulation and with I-Smad for inhibiting I-Smad-mediated pathway, resulting in the downregulation of c-Myc and cyclin D protein. Downregulation of cyclin D initiates a series of events leading to the inactivation of CDK4 and dephosphorylation of Rb protein, resulting in cell cycle arrest at the G0/G1 stage. Thus, Ahnak serves as novel tumor suppressor through potentiation of TGFβ signaling.

Text mining of the figure suggests these Homo sapiens genes: SMAD7, SMAD2, SMAD3, AHNAK
